EC 3.5.1.1: asparaginase (BRENDA) (part 3 of 10)
Reaction: L-asparagine + H2O = L-aspartate + NH3
Application in Pectobacterium carotovorum: medicine (enzyme has antitumor activity) [Wriston 1971]; medicine (a prospective therapeutic enzyme for leukemia treatment) [Krasotkina 2004]; medicine (the enzyme is used as therapeutic agent in the treatment of acute childhood lymphoblastic leukemia) [Kotzia 2005]; biotechnology (statistically based experimental design to maximize the production of glutaminase-free L-asparaginase. The individual optimum levels of initial pH of the medium, temperature, rpm of shaking incubator, and inoculum size are found to be 6.90, 29.8°C, 157 rpm, and 2.61% (v/v), respectively, for the production of L-asparaginase. After physical process parameters optimization, the production and productivity of L-asparaginase is enhanced by 26.39% (specific activity) and 10.19%, respectively. Maximization of L-asparaginase production is achieved at 12 h under optimal levels of physical process parameters in shake flask level) [Kumar 2011a]; medicine (L-asparaginase II from Erwinia carotovora may represent an important alternative therapy in the treatment of acute childhood lymphoblastic leukaemia, despite its promising lower glutaminase activity than Escherichia coli and Erwinia chrysanthemi L-asparaginases II) [Wink 2010]; analysis (method based on IR spectroscopy to determine PEG-chitosan copolymer composition as well as composition of copolymer-enzyme conjugates. The method is reagentx02free and allows fast and reliable determination of parameters) [Sukhoverkov 2015]; synthesis (conjugation of enzyme to PEG-chitosan and glycol-chitosan imoproves catalytic efficiency 3- to 6fold under physiological conditions and enhances its resistance to thermal inactivation) [Sukhoverkov 2015]; analysis (assembly a microplate-based biosensor for the determination of L-asparagine in biological samples. The enzyme is immobilized by crosslinking with glutaraldehyde in a microplate in 96-well format. The sensing is based on the colorimetric measurement of ammonia formation using the Nessler's reagent. The sensor enables monitoring of L-asparagine levels in serum and foods samples in the concentration range 10-200 microM, with a detection limit of 10 microM for L-asparagine) [Labrou 2016]
Names used in Pectobacterium carotovorum: ECAR-LANS [Krasotkina 2004]; L-asparaginase [Wikman 2005, Kotzia 2005, Kumar 2009, Kumar 2011a, Abakumova 2009, Warangkar 2010, Kumar 2011b, Pourhossein 2014]; ErA [Kotzia 2005, Pourhossein 2014]; EcaL-ASNase [Kotzia 2007]; L-asparagine amidohydrolase [Kumar 2009]; asparaginase [Kotzia 2009]; glutaminase-free L-asparaginase [Kumar 2011a]; L-asparagine amino hydrolase [Warangkar 2010]; L-asparaginase II [Wink 2010]

Protein in Dickeya chrysanthemi: ansB (P06608) [Lubkowski 2003, Aghaiypour 2001]; studied in [Appel 2006, Gervais 2014]; Q6Q4F3 [Kotzia 2006, Kotzia 2009]
Natural substrates and products in Dickeya chrysanthemi: L-asparagine + H2O -> L-aspartate + NH3 (the enzyme does not reduce alpha-antiplasmin and plasminogen levels in human patients with acute lymphoblastic leukemia) [Appel 2006]; L-asparagine + H2O -> L-aspartate + NH3 [Kotzia 2006]
Substrates and products in Dickeya chrysanthemi: L-asparagine + H2O -> L-aspartate + NH3 [Appel 2006, Gervais 2014]; L-Gln + H2O -> L-Glu + NH3 [Kotzia 2006]; Nalpha-acetyl-L-Asn + H2O -> Nalpha-acetyl-L-Asp + NH3 [Kotzia 2006]; succinamic acid + H2O -> succinate + NH3 [Kotzia 2006]; L-asparagine + H2O -> L-aspartic acid + NH3 [Kotzia 2009]; L-glutamine + H2O -> L-glutamic acid + NH3 [Kotzia 2009]; N-acetyl-L-asparagine + H2O -> N-acetyl-L-aspartic acid + NH3 [Kotzia 2009]
KM in Dickeya chrysanthemi: kinetics [Kotzia 2006]; 0.058 mM for L-asparagine (pH 8, 37°C) [Kotzia 2006]; 0.8 mM for Nalpha-acetyl-Asn (pH 8, 37°C) [Kotzia 2006]; 6.7 mM for L-Gln (pH 8.2, 37°C) [Kotzia 2006]; 18.8 mM for succinamic acid (pH 8, 37°C) [Kotzia 2006]; 0.038 mM for L-asparagine (mutant D133T) [Kotzia 2009]; 0.097 mM for L-asparagine (mutant D133I) [Kotzia 2009]; 0.153 mM for L-asparagine (mutant D133V) [Kotzia 2009]; 0.16 mM for L-asparagine (mutant D133L) [Kotzia 2009]; 0.597 mM for N-acetyl-L-asparagine (mutant D133V) [Kotzia 2009]; 1.008 mM for L-glutamine (mutant D133T) [Kotzia 2009]; 1.099 mM for L-glutamine (mutant D133I) [Kotzia 2009]; 1.677 mM for L-glutamine (mutant D133L) [Kotzia 2009]; 1.788 mM for N-acetyl-L-asparagine (mutant D133L) [Kotzia 2009]; 1.999 mM for L-glutamine (mutant D133V) [Kotzia 2009]; 2.096 mM for N-acetyl-L-asparagine (mutant D133T) [Kotzia 2009]; 5.613 mM for N-acetyl-L-asparagine (mutant D133I) [Kotzia 2009]; 0.0291 mM for L-asparagine (pH 8.6, 37°C, mutant enzyme N41D) [Gervais 2014]; 0.0291 mM for L-asparagine (pH 8.6, 37°C, wild-type enzyme) [Gervais 2014]; 0.0562 mM for L-asparagine (pH 8.6, 37°C, mutant enzyme N41D/N281D) [Gervais 2014]; 0.0597 mM for L-asparagine (pH 8.6, 37°C, mutant enzyme N281D) [Gervais 2014]
kcat in Dickeya chrysanthemi: 0.0043 s-1 for L-Gln (pH 8.2, 37°C) [Kotzia 2006]; 0.0108 s-1 for Nalpha-acetyl-Asn (pH 8, 37°C) [Kotzia 2006]; 0.0128 s-1 for L-asparagine (pH 8, 37°C) [Kotzia 2006]; 0.0239 s-1 for succinamic acid (pH 8, 37°C) [Kotzia 2006]; 565 s-1 for L-asparagine (pH 8.6, 37°C, wild-type enzyme) [Gervais 2014]; 573 s-1 for L-asparagine (pH 8.6, 37°C, mutant enzyme N281D) [Gervais 2014]; 657 s-1 for L-asparagine (pH 8.6, 37°C, mutant enzyme N41D) [Gervais 2014]; 798 s-1 for L-asparagine (pH 8.6, 37°C, mutant enzyme N41D/N281D) [Gervais 2014]
kcat/KM in Dickeya chrysanthemi: 9597 mM-1 s-1 for L-asparagine (pH 8.6, 37°C, mutant enzyme N281D) [Gervais 2014]; 14200 mM-1 s-1 for L-asparagine (pH 8.6, 37°C, mutant enzyme N41D/N281D) [Gervais 2014]; 19420 mM-1 s-1 for L-asparagine (pH 8.6, 37°C, wild-type enzyme) [Gervais 2014]; 22580 mM-1 s-1 for L-asparagine (pH 8.6, 37°C, mutant enzyme N41D) [Gervais 2014]
Source tissue in Dickeya chrysanthemi: commercial preparation [Appel 2006]
Variants in Dickeya chrysanthemi: immobilization of the purified recombinant enzyme on epoxy-activated resin, the immobilized enzyme retains 60% of maximal activity and is highly stable at 4°C, utilization as bioreactor [Kotzia 2006]; D133I (analysis of the contribution of this position on thermostability) [Kotzia 2009]; D133L (analysis of the contribution of this position on thermostability) [Kotzia 2009]; D133T (analysis of the contribution of this position on thermostability) [Kotzia 2009]; D133V (analysis of the contribution of this position on thermostability) [Kotzia 2009]; N281D (mutant has approximately the same specific activity as the wild-type enzyme. Mutation results in a lower glutaminase activity compared with wild-type and the N41D mutant. Mutation imparts less stability to the enzyme at elevated temperatures. The N281D mutation causes a decrease in substrate affinity as well as a decrease in the stability profile. The deamidation at the N281 site should not be a concern during processing, storage or clinical use. The deamidated variant is active and stable under normal storage conditions) [Gervais 2014]; N41D (mutant has approximately the same specific activity as the wild-type enzyme. Mutation conferrs a slight increase in kcat. Charge differences to the wild-type enzyme, at -1 per monomer or -4 per tetramer. The deamidation at the N41 site should not be a concern during processing, storage or clinical use. These deamidated variant is active and stable under normal storage conditions) [Gervais 2014]; N41D/N281D (mutant enzyme has increased specific activity. Charge differences to the wild-type enzyme, at -1 per monomer or -4 per tetramer. The N281D mutation causes a decrease in substrate affinity as well as a decrease in the stability profile. The deamidation at the N41 and N281 sites should not be a concern during processing, storage or clinical use. These deamidated variant is active and stable under normal storage conditions) [Gervais 2014]
Subunits in Dickeya chrysanthemi: homotetramer [Gervais 2014]
pH optimum in Dickeya chrysanthemi: 8.6 (assay at) [Gervais 2014]
Temperature optimum in Dickeya chrysanthemi: 37 °C (assay at) [Gervais 2014]
pI in Dickeya chrysanthemi: 8.6 (pI calculated from sequence is 8.57) [Kotzia 2006]; wild-type and N281D enzymes have roughly the same pI, as do the N41D and the double mutant [Gervais 2014]
Thermal stability in Dickeya chrysanthemi: 37 °C (particularly stable at) [Kotzia 2006]; 46 °C (enzyme shows higher thermal stability at acidic to neutral pH values, lower stability is observed at alkaline pH. The inactivation profiles at pH 5.5 and 7 are biphasic and shows two clear transitions with inflection points corresponding to Tm values of 46.6°C and 62.5°C at pH 5.5, and 46.4 and 57.2°C at pH 7, respectively) [Kotzia 2006]; 47 °C (enzyme shows higher thermal stability at acidic to neutral pH values, lower stability is observed at alkaline pH. The inactivation profiles at pH 5.5 and 7 are biphasic and shows two clear transitions with inflection points corresponding to Tm values of 46.6°C and 62.5°C at pH 5.5, and 46.4 and 57.2°C at pH 7, respectively) [Kotzia 2006]; 57 °C (enzyme shows higher thermal stability at acidic to neutral pH values, lower stability is observed at alkaline pH. The inactivation profiles at pH 5.5 and 7 are biphasic and shows two clear transitions with inflection points corresponding to Tm values of 46.6°C and 62.5°C at pH 5.5, and 46.4 and 57.2°C at pH 7, respectively) [Kotzia 2006]; 63 °C (enzyme shows higher thermal stability at acidic to neutral pH values, lower stability is observed at alkaline pH. The inactivation profiles at pH 5.5 and 7 are biphasic and shows two clear transitions with inflection points corresponding to Tm values of 46.6°C and 62.5°C at pH 5.5, and 46.4 and 57.2°C at pH 7, respectively) [Kotzia 2006]; 46.4 °C (wild type, half-inactivation temperature, 7.5 min) [Kotzia 2009]; 50 °C (mutant D133V, half-inactivation after 159.7 h) [Kotzia 2009]; 50 °C (wild type, half-inactivation after 2.7 h) [Kotzia 2009]; 55 °C (mutant D133V, after 7.5 min 87.3% remaining activity) [Kotzia 2009]; 55 °C (wild type, after 7.5 min 37.2% remaining activity) [Kotzia 2009]; 55.8 °C (mutant D133V, half-inactivation temperature, 7.5 min) [Kotzia 2009]; 49 °C (3 min, 50% loss of activity of mutant enzyme N281D and double mutant enzyme N41D/N281D, no loss of activity of wild-type enzyme and mutant enzyme N41D) [Gervais 2014]
Stability in Dickeya chrysanthemi: the enzyme can be efficiently immobilized on epoxy-activated Sepharose CL-6B. The immobilized enzyme retains most of its activity (60%) and shows high stability at 4°C [Kotzia 2006]
Organic solvents in Dickeya chrysanthemi: urea (the N281D mutation results in an inability to refold after exposure to urea concentrations greater than 1.5 M, while the external N41D mutation has no impact on the stability of the enzyme) [Gervais 2014]
Crystal structure in Dickeya chrysanthemi: atomic resolution structure [Lubkowski 2003]; high-resultion crystal structures of the complex of L-asparaginase with L-Glu, D-Asp and succinic acid [Aghaiypour 2001]
Cloning in Dickeya chrysanthemi: expression in Escherichia coli BL21(DE3)pLysS [Kotzia 2006]; expression in Escherichia coli strain BL21(DE3) [Kotzia 2006]; mutants containing Asn to Asp changes [Gervais 2014]
Purification in Dickeya chrysanthemi: recombinant enzyme from Escherichia coli strain BL21(DE3) in a single step procedure to homogeneity by cation exchange [Kotzia 2006]; mutants containing Asn to Asp changes [Gervais 2014]
Application in Dickeya chrysanthemi: medicine (the enzyme is used for acute lymphoblastic leukemia treatment, the enzyme does not reduces alpha-antiplasmin and plasminogen levels in human patients, overview) [Appel 2006]; medicine (the enzyme can be efficiently immobilized on epoxy-activated Sepharose CL-6B. The immobilized enzyme retains most of its activity (60%) and shows high stability at 4°C. The approach offers the possibility of designing an L-asparaginase from Erwinia chrysanthemi bioreactor that can be operated over a long period of time with high efficiency, which can be used in leukaemia therapy) [Kotzia 2006]; medicine (the enzyme is an important biopharmaceutical product used in the treatment of acute lymphoblastic leukaemia) [Gervais 2014]
Names used in Dickeya chrysanthemi: Erwinase [Appel 2006]; L-asparaginase [Appel 2006, Kotzia 2006]; ASNase [Kotzia 2006]; L-ASNase [Kotzia 2006]; asparaginase [Kotzia 2009]; ErA [Gervais 2014]

Protein in Helicobacter pylori: studied in [Dhavala 2008, Scotti 2010]; B6ZCD8 (CCUG 17874) [Cappelletti 2008]; I0ZIE0 [Maggi 2015a]; A0A2X5A091 [Maggi 2015b]
Natural substrates and products in Helicobacter pylori: L-asparagine + H2O -> L-aspartate + NH3 (strongly preferred substrate) [Maggi 2015a]; L-glutamine + H2O -> L-glutamic acid + NH3 [Maggi 2015a]
Substrates and products in Helicobacter pylori: L-asparagine + H2O -> L-aspartic acid + NH3 [Cappelletti 2008]; L-glutamine + H2O -> L-glutamic acid + NH3 [Cappelletti 2008]; L-asparagine + H2O -> L-aspartate + NH3 [Maggi 2015b]; L-glutamine + H2O -> L-glutamate + NH3 (reaction of EC 3.5.1.2) [Maggi 2015b]
Inhibitors (-) in Helicobacter pylori: 5-Diazo-4-oxo-L-norvaline (inhibits L-asparaginase activity and affects broth culture filtrate inhibition of the cell cycle) [Scotti 2010]
KM in Helicobacter pylori: for L-glutamine (kcat/Km: 0.48 1/mM*s, pH7.5, 37°C) [Cappelletti 2008]; for L-asparagine (kcat/Km: 66.41 1/mM*s, pH7.5, 37°C) [Cappelletti 2008]; 0.1 mM for L-asparagine (mutant Q63E, pH 7.5, 37°C) [Maggi 2015b]; 0.23 mM for L-asparagine (mutant M121C/T169M, cooperative kinetic toward L-Asn, Hill coefficient 1.7, pH 7.5, 37°C) [Maggi 2015b]; 0.25 mM for L-asparagine (mutant M121C, cooperative kinetic toward L-Asn, Hill coefficient 1.5, pH 7.5, 37°C) [Maggi 2015b]; 0.25 mM for L-asparagine (mutant T169M, cooperative kinetic toward L-Asn, Hill coefficient 1.8, pH 7.5, 37°C) [Maggi 2015b]; 0.29 mM for L-asparagine (wild-type, pH 7.5, 37°C) [Maggi 2015b]; 46.4 mM for L-glutamine (wild-type, cooperative kinetic toward L-Gln, Hill coefficient 2.0, pH 7.5, 37°C) [Maggi 2015b]; 76.5 mM for L-glutamine (mutant Q63E, cooperative kinetic toward L-Gln, Hill coefficient 2.3, pH 7.5, 37°C) [Maggi 2015b]
kcat in Helicobacter pylori: 19.26 s-1 for L-asparagine [Cappelletti 2008]; 22.1 s-1 for L-glutamine [Cappelletti 2008]; 4.83 s-1 for L-asparagine (mutant enzyme M121C, at pH 7.5 and 37°C) [Maggi 2015a]; 6.53 s-1 for L-asparagine (mutant enzyme Q63E, at pH 7.5 and 37°C) [Maggi 2015a]; 7.4 s-1 for L-asparagine (mutant enzyme T169M, at pH 7.5 and 37°C) [Maggi 2015a]; 13.95 s-1 for L-asparagine (mutant enzyme M121C/T169M, at pH 7.5 and 37°C) [Maggi 2015a]; 14.5 s-1 for L-glutamine (mutant enzyme Q63E, at pH 7.5 and 37°C) [Maggi 2015a]; 19.26 s-1 for L-asparagine (wild type enzyme, at pH 7.5 and 37°C) [Maggi 2015a]; 22.1 s-1 for L-glutamine (wild type enzyme, at pH 7.5 and 37°C) [Maggi 2015a]; 2.1 s-1 for L-glutamine (wild-type, pH 7.5, 37°C) [Maggi 2015b]; 4.83 s-1 for L-asparagine (mutant M121C, pH 7.5, 37°C) [Maggi 2015b]; 6.53 s-1 for L-asparagine (mutant Q63E, pH 7.5, 37°C) [Maggi 2015b]; 7.4 s-1 for L-asparagine (mutant T169M, pH 7.5, 37°C) [Maggi 2015b]; 13.95 s-1 for L-asparagine (mutant M121C/T169M, pH 7.5, 37°C) [Maggi 2015b]; 14.5 s-1 for L-glutamine (mutant Q63E, pH 7.5, 37°C) [Maggi 2015b]; 19.2 s-1 for L-asparagine (wild-type, pH 7.5, 37°C) [Maggi 2015b]
kcat/KM in Helicobacter pylori: 0.19 mM-1 s-1 for L-glutamine (mutant Q63E, cooperative kinetic toward L-Gln, Hill coefficient 2.3, pH 7.5, 37°C) [Maggi 2015b]; 0.47 mM-1 s-1 for L-glutamine (wild-type, cooperative kinetic toward L-Gln, Hill coefficient 2.0, pH 7.5, 37°C) [Maggi 2015b]; 29.6 mM-1 s-1 for L-asparagine (mutant T169M, cooperative kinetic toward L-Asn, Hill coefficient 1.8, pH 7.5, 37°C) [Maggi 2015b]; 30.2 mM-1 s-1 for L-asparagine (mutant M121C, cooperative kinetic toward L-Asn, Hill coefficient 1.5, pH 7.5, 37°C) [Maggi 2015b]; 60.7 mM-1 s-1 for L-asparagine (mutant M121C/T169M, cooperative kinetic toward L-Asn, Hill coefficient 1.7, pH 7.5, 37°C) [Maggi 2015b]; 65.3 mM-1 s-1 for L-asparagine (mutant Q63E, pH 7.5, 37°C) [Maggi 2015b]; 66.4 mM-1 s-1 for L-asparagine (wild-type, pH 7.5, 37°C) [Maggi 2015b]
Function in Helicobacter pylori: physiological function (Helicobacter pylori L-asparaginase is able to inhibit the cell-cycle of fibroblasts and gastric cell lines. Interference with cell-cycle in vitro depends on cell genotype and is related to the expression levels of the concurrent enzyme asparagine synthetase) [Scotti 2010]
Variants in Helicobacter pylori: M121C (mutants has nearly 2.5fold reduced catalytic activity compared to the wild type enzyme) [Maggi 2015a]; M121C/T169M (the mutant has a preserved efficiency versus L-asparagine but is completely unable to carry out L-glutamine hydrolysis) [Maggi 2015a]; Q63E (the mutant endows with a similar catalytic efficiency versus L-asparagine and halved glutaminase efficiency with respect to the wild type enzyme) [Maggi 2015a]; T169M (mutants has nearly 4fold reduced catalytic activity compared to the wild type enzyme) [Maggi 2015a]; T16D (inactive) [Maggi 2015a]; T95E (inactive) [Maggi 2015a]; M121C (about 2.5fold reduced activtiy) [Maggi 2015b]; M121C/T169M (mutant has a preserved efficiency vs L-asparagine but is completely unable to carry out L-glutamine hydrolysis. The mutant does not exert any cytotoxic effect on HL-60 cells) [Maggi 2015b]; Q63E (mutant displays similar catalytic efficiency versus asparagine and halved glutaminase efficiency with respect to the wild type enzyme, is able to exert a cytotoxic effect comparable to, or higher than, the one of the wild type enzyme) [Maggi 2015b]; T169M (about 4fold reduced catalytic activity) [Maggi 2015b]; T16D (replacement of catalytic threonine, depletes the enzyme of its catalytic activities with L-asparagine and L-glutamine) [Maggi 2015b]; T95D (replacement of catalytic threonine, depletes the enzyme of its catalytic activities with L-asparagine and L-glutamine) [Maggi 2015b]
Subunits in Helicobacter pylori: homotetramer (4 * 37000, SDS-PAGE) [Cappelletti 2008]; tetramer (4 * 37000, SDS-PAGE) [Scotti 2010]; x * 37000, SDS-PAGE [Maggi 2015a]
Molecular weight in Helicobacter pylori: 35000 Da (SDS-PAGE) [Dhavala 2008]; 35690 Da (calculated) [Dhavala 2008]; 37000 Da (subunit molecular weight, determined by SDS-PAGE) [Cappelletti 2008]; 140000 Da (gel filtration) [Cappelletti 2008]; 37000 Da (4 * 37000, SDS-PAGE) [Scotti 2010]; 144000 Da (PAGE) [Scotti 2010]; 37000 Da (x * 37000, SDS-PAGE) [Maggi 2015a]
pH optimum in Helicobacter pylori: 7-10 (broad optimum for asparaginase activity) [Cappelletti 2008]; 7.5 (glutaminase activity) [Cappelletti 2008]
Thermal stability in Helicobacter pylori: 50 °C (absolutely stable up to 50°C (10 min incubation time), 50% activity after 10 min at 53°C) [Cappelletti 2008]; 53 °C (the wild type enzyme shows 50% activity after 10 min incubation at 53°C) [Maggi 2015a]
Cloning in Helicobacter pylori: expressed in Escherichia coli BL21(DE3) pLysS cells [Maggi 2015a]
Purification in Helicobacter pylori: HisTrap column chromatography and Superdex S200 gel filtration [Maggi 2015a]
Application in Helicobacter pylori: medicine (chemotherapeutic agent) [Cappelletti 2008]
Names used in Helicobacter pylori: L-asparaginase (type II) [Dhavala 2008, Cappelletti 2008]; ASNase [Maggi 2015a]; HPA [Maggi 2015a]; L-ASNase [Maggi 2015a]; type II L-asparaginase [Maggi 2015a]; AnsB [Maggi 2015b]

Protein in Bacillus licheniformis: ansA (R4L284) [Sudhir 2014]; studied in [Mahajan 2014]
Natural substrates and products in Bacillus licheniformis: L-asparagine + H2O -> L-aspartate + NH3 (100% activity) [Sudhir 2014]; L-aspartic acid + NH3 -> ? (less than 3% activity compared to L-asparagine) [Sudhir 2014]; L-glutamine + H2O -> L-glutamate + NH3 (less than 1% activity compared to L-asparagine) [Sudhir 2014, Mahajan 2014]; no activity with D-asparagine monohydrate and L-glutamic acid [Sudhir 2014]; D-asparagine + H2O -> D-aspartate + NH3 (less than 10% activity compared to L-asparagine) [Mahajan 2014]; L-asparagine + H2O -> L-aspartate + NH3 (highly specific substrate) [Mahajan 2014]; no activity with D-glutamine, L-aspartic acid, D-aspartic acid, L-glutamic acid, and ornathine [Mahajan 2014]
Metals and ions in Bacillus licheniformis: Mg2+ (slightly increased activity at 5 mM) [Sudhir 2014]; Mn2+ (slightly increased activity at 5 mM) [Sudhir 2014]; Na+ (slightly increased activity at 5 mM) [Sudhir 2014]; K+ (activates at 100 mM) [Mahajan 2014]; Na+ (activates at 100 mM) [Mahajan 2014]
Inhibitors (-) in Bacillus licheniformis: Ca2+ (about 70% residual activity at 5 mM) [Sudhir 2014]; EDTA (less than 60% residual activity at 5 mM) [Sudhir 2014]; Fe3+ (less than 60% residual activity at 5 mM) [Sudhir 2014]; Hg2+ (complete inhibition at 5 mM) [Sudhir 2014]; K+ (less than 60% residual activity at 5 mM) [Sudhir 2014]; Ni2+ (about 85% residual activity at 5 mM) [Sudhir 2014]; Urea (less than 60% residual activity at 5 mM) [Sudhir 2014]; 2-mercaptoethanol (strongest inhibition) [Mahajan 2014]; 4-phenylbutanoic acid (more than 80% residual activity at 10 mM) [Mahajan 2014]; Bromoacetic acid [Mahajan 2014]; Ca2+ [Mahajan 2014]; Cd2+ [Mahajan 2014]; Co2+ [Mahajan 2014]; dithiothreitol [Mahajan 2014]; EDTA (30% residual activity at 10 mM) [Mahajan 2014]; EGTA [Mahajan 2014]; Hg2+ [Mahajan 2014]; Lactate (about 70% inhibition at 10 mM) [Mahajan 2014]; Mn2+ [Mahajan 2014]; Ni2+ [Mahajan 2014]; oxylate (about 70% inhibition at 10 mM) [Mahajan 2014]; p-chloromercuribenzoic acid [Mahajan 2014]; phenylmethylsulfonyl fluoride (more than 80% residual activity at 10 mM) [Mahajan 2014]; pyruvate (about 70% inhibition at 10 mM) [Mahajan 2014]; Urea (30% residual activity at 10 mM) [Mahajan 2014]; Zn2+ [Mahajan 2014]
KM in Bacillus licheniformis: 0.671 mM for L-asparagine (at 37°C and pH 8.0) [Sudhir 2014]; 0.014 mM for L-asparagine (in 50 mM Tris-HCl buffer (pH 8.6), at 37°C) [Mahajan 2014]
kcat in Bacillus licheniformis: 36.8 s-1 for L-asparagine (at 37°C and pH 8.0) [Sudhir 2014]; 2680 s-1 for L-asparagine (in 50 mM Tris-HCl buffer (pH 8.6), at 37°C) [Mahajan 2014]
kcat/KM in Bacillus licheniformis: 54 mM-1 s-1 for L-asparagine (at 37°C and pH 8.0) [Sudhir 2014]; 1503 mM-1 s-1 for L-asparagine (in 50 mM Tris-HCl buffer (pH 8.6), at 37°C) [Mahajan 2014]
Specific activity in Bacillus licheniformis: 135 µmol/min/mg (crude extract, at 37°C and pH 8.0) [Sudhir 2014]; 407.6 µmol/min/mg (after 3.02fold purification, at 37°C and pH 8.0) [Sudhir 2014]
Subunits in Bacillus licheniformis: monomer (1 * 37000, SDS-PAGE) [Sudhir 2014]; homotetramer (4 * 33700, SDS-PAGE) [Mahajan 2014]
Molecular weight in Bacillus licheniformis: 37000 Da (1 * 37000, SDS-PAGE) [Sudhir 2014]; 33700 Da (4 * 33700, SDS-PAGE) [Mahajan 2014]; 134800 Da (gel filtration) [Mahajan 2014]
pH optimum in Bacillus licheniformis: 8 [Sudhir 2014]; 9 [Mahajan 2014]
pH range in Bacillus licheniformis: 7-9 (more than 50% activity between pH 7.0 and 9.0, the enzyme is inactive at pH 6.0 and 10.0) [Sudhir 2014]; 6-10 [Mahajan 2014]
Temperature optimum in Bacillus licheniformis: 37 °C [Sudhir 2014]; 40 °C [Mahajan 2014]
Temperature range in Bacillus licheniformis: 30-50 °C (the enzyme is active at the temperature range of 30-50°C and shows a steep decent in activity above 60°C) [Mahajan 2014]
pI in Bacillus licheniformis: 5.5 (calculated from amino acid sequence) [Mahajan 2014]
pH stability in Bacillus licheniformis: 7-9 (the enzyme is maximally stable at pH range of 7.0 to 9.0 over a period of 24 h) [Mahajan 2014]
Stability in Bacillus licheniformis: the enzyme is stable in the presence of more than 3 M guanidine hydrochloride. The enzyme activity decreases by approximately 40%, when the purified L-asparaginase is incubated with human serum and its components respectively under in vitro conditions for 48 h [Mahajan 2014]
Storage in Bacillus licheniformis: -20°C, 50 mM Tris-HCl (pH 8.6), 30 days, almost no loss of activity [Mahajan 2014]
Cloning in Bacillus licheniformis: expressed in Escherichia coli BL21(DE3) cells [Sudhir 2014]
Purification in Bacillus licheniformis: Ni-NTA column chromatography [Sudhir 2014]; acetone precipitation, DEAE cellulose column chromatography, and Sephadex G-100 gel filtration [Mahajan 2014]
Application in Bacillus licheniformis: medicine (anticancer drug) [Mahajan 2014]
Names used in Bacillus licheniformis: ansA3 [Sudhir 2014]; L-asparaginase III (isoform) [Sudhir 2014]; L-ASNase [Mahajan 2014]; L-asparaginase [Mahajan 2014]

References:
[Wriston 1971] Wriston, J.C. L-Asparaginase (1971), The Enzymes, 3rd Ed. (Boyer, P. D. , ed. ), 4, 101-121.
[Lubkowski 2003] Lubkowski, J.; Dauter, M.; Aghaiypour, K.; Wlodawer, A.; Dauter, Z. Atomic resolution structure of Erwinia chrysanthemi L-asparaginase (2003), Acta Crystallogr. Sect. D, 59, 84-92.
[Aghaiypour 2001] Aghaiypour, K.; Wlodawer, A.; Lubkowski, J. Structural basis for the activity and substrate specificity of Erwinia chrysanthemi L-asparaginase (2001), Biochemistry, 40, 5655-5664.
[Krasotkina 2004] Krasotkina, J.; Borisova, A.A.; Gervaziev, Y.V.; Sokolov, N.N. One-step purification and kinetic properties of the recombinant L-asparaginase from Erwinia carotovora (2004), Biotechnol. Appl. Biochem., 39, 215-221.
[Wikman 2005] Wikman, L.E.; Krasotkina, J.; Kuchumova, A.; Sokolov, N.N.; Papageorgiou, A.C. Crystallization and preliminary crystallographic analysis of L-asparaginase from Erwinia carotovora (2005), Acta Crystallogr. Sect. F, F61, 407-409.
[Appel 2006] Appel, I.M.; Hop, W.C.; Pieters, R. Changes in hypercoagulability by asparaginase: a randomized study between two asparaginases (2006), Blood Coagul. Fibrinolysis, 17, 139-146.
[Kotzia 2005] Kotzia, G.A.; Labrou, N.E. Cloning, expression and characterisation of Erwinia carotovora L-asparaginase (2005), J. Biotechnol., 119, 309-323.
[Kotzia 2006] Kotzia, G.A.; Labrou, N.E. L-Asparaginase from Erwinia chrysanthemi 3937: cloning, expression and characterization (2006), J. Biotechnol., 127, 657-669.
[Kotzia 2007] Kotzia, G.A.; Lappa, K.; Labrou, N.E. Tailoring structure-function properties of L-asparaginase: engineering resistance to trypsin cleavage (2007), Biochem. J., 404, 337-343.
[Dhavala 2008] Dhavala, P.; Krasotkina, J.; Dubreuil, C.; Papageorgiou, A.C. Expression, purification and crystallization of Helicobacter pylori L-asparaginase (2008), Acta Crystallogr. Sect. F, 64, 740-742.
[Kumar 2009] Kumar, S.; Pakshirajan, K.; Venkata Dasu, V. Development of medium for enhanced production of glutaminase-free L-asparaginase from Pectobacterium carotovorum MTCC 1428 (2009), Appl. Microbiol. Biotechnol., 84, 477-486.
[Cappelletti 2008] Cappelletti, D.; Chiarelli, L.R.; Pasquetto, M.V.; Stivala, S.; Valentini, G.; Scotti, C. Helicobacter pylori L-asparaginase: a promising chemotherapeutic agent (2008), Biochem. Biophys. Res. Commun., 377, 1222-1226.
[Kotzia 2009] Kotzia, G.A.; Labrou, N.E. Engineering thermal stability of L-asparaginase by in vitro directed evolution (2009), FEBS J., 276, 1750-1761.
[Kumar 2011a] Kumar, S.; Veeranki, V.; Pakshirajan, K. Assessment of physical process conditions for enhanced Production of novel glutaminase-free L-asparaginase from Pectobacterium carotovorum MTCC 1428 (2011), Appl. Biochem. Biotechnol., 163, 327-337.
[Abakumova 2009] Abakumova, O.; Podobed, O.; Borisova, A.; Sidoruk, K.; Alexandrova, S.; Omelyanuk, N.; Pokrovskaya, M.; Kondakova, L.; Sokolov, N. Antitumor activity of L-asparaginase from Yersinia pseudotuberculosis (2009), Biochemistry (Moscow) Suppl. Ser. B, 3, 198-201.
[Scotti 2010] Scotti, C.; Sommi, P.; Pasquetto, M.V.; Cappelletti, D.; Stivala, S.; Mignosi, P.; Savio, M.; Chiarelli, L.R.; Valentini, G.; Bolanos-Garcia, V.M.; Merrell, D.S.; Franchini, S.; Verona, M.L.; Bolis, C.; Solcia, E.; Manca, R.; Franciotta, D.; Casasco, A.; Filipazzi, P.; Zardini, E.; Vannini, V. Cell-cycle inhibition by Helicobacter pylori L-asparaginase (2010), PLoS ONE, 5, e13892.
[Warangkar 2010] Warangkar, S.C.; Khobragade, C.N. Purification, characterization, and effect of thiol compounds on activity of the Erwinia carotovora L-asparaginase (2010), Enzyme Res., 2010, 165878.
[Wink 2010] Wink, P.; Bogdawa, H.; Renard, G.; Chies, J.; Basso, L.; Santos, D. Comparison between two Erwinia carotovora L-asparaginase II constructions: cloning, Heterologous expression, purification, and kinetic characterization (2010), J. Microb. Biochem. Technol., 2, 13-19.
[Kumar 2011b] Kumar, S.; Dasu, V.V.; Pakshirajan, K. Studies on pH and thermal stability of novel purified L-asparaginase from Pectobacterium carotojorum MTCC 1428 (2011), Microbiology, 80, 355-362.
[Gervais 2014] Gervais, D.; Foote, N. Recombinant deamidated mutants of Erwinia chrysanthemi L-asparaginase have similar or increased activity compared to wild-type enzyme (2014), Mol. Biotechnol., 56, 865-877.
[Pourhossein 2014] Pourhossein, M.; Korbekandi, H. Cloning, expression, purification and characterisation of Erwinia carotovora L-asparaginase in Escherichia coli (2014), Adv. Biomed. Res., 3, 82.
[Sudhir 2014] Sudhir, A.P.; Dave, B.R.; Prajapati, A.S.; Panchal, K.; Patel, D.; Subramanian, R.B. Characterization of a recombinant glutaminase-free L-asparaginase (ansA3) enzyme with high catalytic activity from Bacillus licheniformis (2014), Appl. Biochem. Biotechnol., 174, 2504-2515.
[Maggi 2015a] Maggi, M.; Chiarelli, L.R.; Valentini, G.; Scotti, C. Engineering of Helicobacter pylori L-asparaginase: characterization of two functionally distinct groups of mutants (2015), PLoS ONE, 10, e0117025.
[Mahajan 2014] Mahajan, R.V.; Kumar, V.; Rajendran, V.; Saran, S.; Ghosh, P.C.; Saxena, R.K. Purification and characterization of a novel and robust L-asparaginase having low-glutaminase activity from Bacillus licheniformis: in vitro evaluation of anti-cancerous properties (2014), PLoS ONE, 9, e99037.
[Sukhoverkov 2015] Sukhoverkov, K.V.; Kudryashova, E.V. PEG-chitosan and glycol-chitosan for improvement of biopharmaceutical properties of recombinant L-asparaginase from Erwinia carotovora (2015), Biochemistry (Moscow), 80, 113-119 .
[Labrou 2016] Labrou, N.E.; Muharram, M.M. Biochemical characterization and immobilization of Erwinia carotovora l-asparaginase in a microplate for high-throughput biosensing of L-asparagine (2016), Enzyme Microb. Technol., 92, 86-93 .
[Maggi 2015b] Maggi, M.; Chiarelli, L.R.; Valentini, G.; Scotti, C. Engineering of Helicobacter pylori L-asparaginase characterization of two functionally distinct groups of mutants (2015), PLoS ONE, 10, e0117025 .